MIR16-2 (microRNA 16-2)
Signalling relations curated in SPIKE. Organism: Homo sapiens.

Member of: mir16 fam (family)
Upstream: ESR1 inhibits (-) MIR16-2. Activated ERalpha attenuated the processing of primary miRNAs into pre-miRNAs through estrogen-dependent association with the Drosha complex [Yamagata 2009, PMID 19854141]
Downstream: MIR16-2 inhibits (-) BMI1 by mrna stability [Bhattacharya 2009, PMID 19903841]